Mechanistic insights and therapeutic potential of targeting the cGAS–STING pathway in neurodegenerative diseases
Mechanistic insights and therapeutic potential of targeting the cGAS–STING pathway in neurodegenerative diseases. Huilin Liu, et al. J Neuroinflammation. 2026;23(NA). PMC13317240, F7

Small-molecule modulators of the cGAS–STING pathway in neurodegeneration
